MIR3195 (Homo sapiens): relations recorded in Comparative Toxicogenomics Database

MIR3195 is affected by baicalein [PMID 33838155]; chromium(6+) [PMID 35101437]; decabromodiphenyl ether [PMID 34166751]; pentanal [PMID 26079696]; propanal [PMID 26079696]; sodium arsenite [PMID 29207610].